cyclopropane fatty acid (CFA) biosynthesis

Source: MetaCyc pathway diagram

Identifier: PWY0-541

Processes:
1. SAM + a [phospholipid] olefinic fatty acid => H+ + a [phospholipid] cyclopropane fatty acid + SAH
   catalysed by: Cfa (needs or is activated by hydrogencarbonate [plasma membrane]) (inhibited by SAH [plasma membrane], dioctylamine [plasma membrane], p-hydroxymercuribenzoate [plasma membrane], borate [plasma membrane], 5,5'-dithio-bis-2-nitrobenzoate [plasma membrane], sinefungin [plasma membrane], N-ethylmaleimide [plasma membrane], A9145C [plasma membrane]); MmaA2
